MNXR143402: Glycerol teichoic acid synthesis (no sub, n=25)

Reaction: UDP-N-acetyl-alpha-D-mannosamine + N-acetyl-D-glucosamine + 25 CDP-glycerol = UDP + 25 CMP + Glycerol teichoic acid (n=25), unlinked, unsubstituted
Not balanced or not checked.
Compounds:
- UDP-N-acetyl-alpha-D-mannosamine (MNXM1101258; chebi:68623), C17H25N3O17P2, charge -2, SMILES CC(=O)N[C@@H]1[C@@H](OP(=O)([O-])OP(=O)([O-])OC[C@H]2O[C@@H](N3C=CC(=O)NC3=O)[C@H](O)[C@@H]2O)O[C@H](CO)[C@@H](O)[C@@H]1O
- N-acetyl-D-glucosamine (MNXM1105935; chebi:506227), C8H15NO6, charge 0, SMILES CC(=O)N[C@H]1C(O)O[C@H](CO)[C@@H](O)[C@@H]1O
- CDP-glycerol (MNXM740148; chebi:58311), C12H19N3O13P2, charge -2, SMILES NC1=NC(=O)N([C@@H]2O[C@H](COP(=O)([O-])OP(=O)([O-])OC[C@H](O)CO)[C@@H](O)[C@H]2O)C=C1
- UDP (MNXM1102128; chebi:58223), C9H11N2O12P2, charge -3, SMILES O=C1C=CN([C@@H]2O[C@H](COP(=O)([O-])OP(=O)([O-])[O-])[C@@H](O)[C@H]2O)C(=O)N1
- CMP (MNXM1103302; chebi:60377), C9H12N3O8P, charge -2, SMILES NC1=NC(=O)N([C@@H]2O[C@H](COP(=O)([O-])[O-])[C@@H](O)[C@H]2O)C=C1
- Glycerol teichoic acid (n=25), unlinked, unsubstituted (MNXM11710; biggM:gtca1)

The same reaction in each source database:
- BiGG TECA1S (Glycerol teichoic acid synthesis (no sub, n=25)): 25 CMP C9H12N3O8P + 26 H+ + UDP C9H11N2O12P2 + Glycerol teichoic acid (n=25), unlinked, unsubstituted = N-Acetyl-D-glucosamine + UDP-N-acetyl-D-mannosamine + 25 CDPglycerol C12H19N3O13P2
